Pathway figure: Virulence Strategies of the Dominant USA300 Lineage of Community Associated Methicillin Resistant Staphylococcus aureus (CA-MRSA)
Paper: Virulence Strategies of the Dominant USA300 Lineage of Community Associated Methicillin Resistant Staphylococcus aureus (CA-MRSA). Lance R. Thurlow, et al. FEMS Immunol Med Microbiol. ;65(1):5-22. PMC4090103, F2
Possible Homo sapiens genes, matched automatically to the figure's text: SPEG, ARC, ARG1

Caption: ACME type I, found in USA300 S. aureus and also found in many S. epidermidis isolates, and ACME type II, found primarily in S. epidermidis, both harbor arc gene clusters as well as speG. ACME type III (not shown) lacks an identifiable arc gene cluster but does contain an opp-3 locus. BOTTOM: Fate of host arginine depends on competition between iNOS and Arginase-1 enzyme activities. The net production of ornithine by Arc-expressing S. aureus may skew the fate of host arginine down the polyamine synthesis pathway thereby necessitating speG.
